SEA 0400
Rattus norvegicus, Comparative Toxicogenomics Database, MeSH C430918

SEA 0400 results in decreased expression of mRNA:
- Serpine1 (PMID 15215644)
